Reactions and enzymes of one metabolic pathway
- ceramide glucosyltransferase (EC 2.4.1.80) [Homo sapiens UGCG; Mus musculus Ugcg]: UDP-alpha-D-glucose + an N-acylsphingosine = UDP + a beta-D-glucosyl-N-acylsphingosine
   note: natural substrates, generic
   ids: KEGG R01497,R06275; MetaCyc CERAMIDE-GLUCOSYLTRANSFERASE-RXN,RXN-18272; BRENDA BR44252,BS378013
- lactosylceramide 1,3-N-acetyl-beta-D-glucosaminyltransferase (EC 2.4.1.206) [Homo sapiens B3GNT5; Mus musculus B3gnt5]: UDP-N-acetyl-alpha-D-glucosamine + beta-D-galactosyl-(1->4)-beta-D-glucosyl-(1<->1)-ceramide = UDP + N-acetyl-beta-D-glucosaminyl-(1->3)-beta-D-galactosyl-(1->4)-beta-D-glucosyl-(1<->1)-ceramide
   note: natural substrates, generic
   ids: KEGG R04493,R05971; MetaCyc 2.4.1.206-RXN; BRENDA BR47518
- N-acetyllactosaminide beta-1,3-N-acetylglucosaminyltransferase (EC 2.4.1.149) [Homo sapiens B3GNT2, B3GNT3, B3GNT4, B3GNT8; Mus musculus B3GNT2, B3gnt3, B3gnt4, B3gnt8]: UDP-N-acetyl-alpha-D-glucosamine + neolactotetraosylceramide = neolactopentaosylceramide + UDP + H+
   note: natural substrates, generic
   ids: MetaCyc 2.4.1.163-RXN
- N-acetyllactosaminide beta-1,3-N-acetylglucosaminyltransferase (EC 2.4.1.149) [Homo sapiens B3GNT2, B3GNT3, B3GNT4, B3GNT8; Mus musculus B3GNT2, B3gnt3, B3gnt4, B3gnt8]: UDP-N-acetyl-alpha-D-glucosamine + neolactohexaosylceramide = neolactoheptaosylceramide + UDP + H+
   note: natural substrates, generic
   ids: MetaCyc RXN-18307
- glucosylceramide beta-1,4-galactosyltransferase (EC 2.4.1.274) [Homo sapiens B4GALT5, B4GALT6; Mus musculus B4galt5, B4galt6]: UDP-alpha-D-galactose + beta-D-glucosyl-(1<->1)-ceramide = UDP + beta-D-galactosyl-(1->4)-beta-D-glucosyl-(1<->1)-ceramide
   note: natural substrates, generic
   ids: KEGG R03354,R06276; MetaCyc RXN-12119; BRENDA BR49761
-  (EC 2.4.1); neolactotriaosylceramide beta-1,4-galactosyltransferase (EC 2.4.1.275) [Homo sapiens B4GALT1, B4GALT3, B4GALT4; Mus musculus B4galt1, B4galt3, B4galt4]; N-acetyl-beta-D-glucosaminide beta-(1,3)-galactosyltransferase (EC 2.4.1.86) [Homo sapiens B3GALT1, B3GALT2; Mus musculus B3galt1, B3galt2]; no enzyme assigned: UDP-alpha-D-galactose + N-acetyl-beta-D-glucosaminyl-(1->3)-beta-D-galactosyl-(1->4)-beta-D-glucosyl-(1<->1)-ceramide = UDP + beta-D-galactosyl-(1->4)-N-acetyl-beta-D-glucosaminyl-(1->3)-beta-D-galactosyl-(1->4)-beta-D-glucosyl-(1<->1)-ceramide
   note: natural substrates
   ids: KEGG R04610,R05977,R06006; MetaCyc RXN-12229; SABIO-RK 9208; BRENDA BR49762
- neolactotriaosylceramide beta-1,4-galactosyltransferase (EC 2.4.1.275) [Homo sapiens B4GALT1, B4GALT3, B4GALT4; Mus musculus B4galt1, B4galt3, B4galt4]: UDP-alpha-D-galactose + neolactopentaosylceramide = neolactohexaosylceramide + UDP + H+
   note: natural substrates, generic
   ids: MetaCyc RXN-18306
- neolactotriaosylceramide beta-1,4-galactosyltransferase (EC 2.4.1.275) [Homo sapiens B4GALT1, B4GALT3, B4GALT4; Mus musculus B4galt1, B4galt3, B4galt4]: UDP-alpha-D-galactose + neolactoheptaosylceramide = neolactooctaosylceramide + UDP + H+
   note: natural substrates, generic
   ids: MetaCyc RXN-18308
- N-acetyllactosaminide alpha-2,3-sialyltransferase (EC 2.4.3.6) [Homo sapiens ST3GAL6, ST3GAL4, ST3GAL3; Mus musculus St3gal6, St3gal4, St3gal3]: CMP-N-acetyl-beta-neuraminate + neolactotetraosylceramide = ganglioside LM1 + CMP + H+
   note: natural substrates, generic
   ids: MetaCyc 2.4.99.10-RXN
- beta-galactoside alpha-(2,6)-sialyltransferase (EC 2.4.3.1) [Homo sapiens ST6GAL1, ST6GAL2; Mus musculus St6gal1, St6gal2]: CMP-N-acetyl-beta-neuraminate + neolactotetraosylceramide = ganglioside 6'-LM1 + CMP + H+
   note: natural substrates, generic
   ids: MetaCyc RXN-18313
- N-acetyllactosaminide alpha-2,3-sialyltransferase (EC 2.4.3.6) [Homo sapiens ST3GAL6, ST3GAL4, ST3GAL3; Mus musculus St3gal6, St3gal4, St3gal3]: CMP-N-acetyl-beta-neuraminate + neolactooctaosylceramide = sialyl-(2,3)-neolactoheptaosylceramide + CMP + H+
   note: natural substrates, generic
   ids: MetaCyc RXN-18311
- N-acetyllactosaminide alpha-2,3-sialyltransferase (EC 2.4.3.6) [Homo sapiens ST3GAL6, ST3GAL4, ST3GAL3; Mus musculus St3gal6, St3gal4, St3gal3]: CMP-N-acetyl-beta-neuraminate + neolactohexaosylceramide = sialyl-(2,3)-neolactohexaosylceramide + CMP + H+
   note: natural substrates, generic
   ids: MetaCyc RXN-18312
Gene names in square brackets are Swiss-Prot proteins with that EC number.

Pathway: neolacto-series glycosphingolipids biosynthesis (MetaCyc pathway; reactions matched in BKMS-react)